HYI (Homo sapiens): relations recorded in Comparative Toxicogenomics Database
Pathway Commons computed the links between genes from records about chemicals. Many just mean that two genes share a chemical or a treatment in the cited papers.

HYI has its expression controlled by TGFB1 [PMID 30165855].
HYI is affected by 17beta-estradiol [PMID 30165855]; CGP 52608 [PMID 28238834]; N(alpha)-methyl-L-tryptophan [PMID 31054353]; T-2 toxin [PMID 31299295, 31863870]; arsenite(3-) [PMID 23974009]; belinostat [PMID 27188386]; benzo[a]pyrene [PMID 27901495]; butanal [PMID 26079696]; cobalt dichloride [PMID 19320972, 24386269]; cyclosporin A [PMID 27989131]; genistein [PMID 16705744]; hydralazine [PMID 17183730]; lead(0) [PMID 19921347]; nickel atom [PMID 24768652, 25583101]; phenobarbital [PMID 19159669]; rotenone [PMID 29955902]; silicon dioxide [PMID 25895662]; sunitinib [PMID 31533062]; valproic acid [PMID 17183730, 23179753, 25979313, 27188386, 28001369, 29154799]; vorinostat [PMID 27188386].
HYI is in a complex with RORA.